A biochemical reaction

Equation
CMP-N-acylneuraminate + H2O <=> CMP + N-Acylneuraminate

Compounds
* H2O (C00001, H2O)
* CMP (C00055, C9H14N3O8P)
* N-Acylneuraminate (C00591, C10H16NO9R)
* CMP-N-acylneuraminate (C01064, C19H28N4O16PR)

Substrate-product pairs
* CMP / CMP-N-acylneuraminate (RC00009)
* N-Acylneuraminate / CMP-N-acylneuraminate (RC00152)

Name of this reaction: CMP-N-acylneuraminate N-acylneuraminohydrolase
KEGG reaction R02598

Enzymes
* CMP-N-acylneuraminate phosphodiesterase (EC 3.1.4.40)

Cross-references
* RHEA: 20188
